AHSG: pathway-derived functional interactions
Reactome functional interaction network. Organism: Homo sapiens.

AHSG acts on and is acted on by [activation, catalysis, same complex, shared input] FAM20C.
AHSG is acted on by [activation] FAM20A.
AHSG is acted on by [expression control] CEBPB, FOSL2, GATA2, NFIC.
AHSG is functionally linked, without direction, to [same complex, shared input] BMP2, BMP4, BMP6.
AHSG is functionally linked, without direction, to [shared input] BAMBI, BMPR1A, BMPR1B, BMPR2, HJV, RGMA, RGMB.